Nimodipine
Homo sapiens, Comparative Toxicogenomics Database, MeSH D009553

Nimodipine results in increased activity of protein:
- CASP3, CASP7 (PMID 22700542)
- CFTR (PMID 33872679)
- NR1H4 (PMID 25257666)
- NR1I2 (PMID 21068194)

Nimodipine results in decreased activity of protein:
- AR, NR1H4 (PMID 25257666)
- ANO1 (PMID 33872679)

Nimodipine results in increased expression of protein:
- BAX (PMID 17490525)

Nimodipine results in decreased expression of protein:
- BCL2 (PMID 17490525)

Nimodipine results in increased expression of mRNA:
- FOS (PMID 12730611)

Interactions in context:
- Palmitic Acid promotes the reaction [Nimodipine results in increased activity of CASP3 protein] (PMID 22700542)
- Palmitic Acid promotes the reaction [Nimodipine results in increased activity of CASP7 protein] (PMID 22700542)
- 3-((3-trifluoromethyl)phenyl)-5-((3-carboxyphenyl)methylene)-2-thioxo-4-thiazolidinone inhibits the reaction [Nimodipine results in increased activity of CFTR protein] (PMID 33872679)
- Colforsin promotes the reaction [Nimodipine results in increased activity of CFTR protein] (PMID 33872679)
- Nimodipine inhibits the reaction [Chenodeoxycholic Acid promotes the reaction [NCOA2 protein modified form binds to NR1H4 protein]] (PMID 27773686)
- Nimodipine inhibits the reaction [pregna-4,17-diene-3,16-dione results in decreased activity of NR1H4 protein] (PMID 25257666)

Effects on cell and tissue processes:
- Nimodipine results in increased apoptotic process, in HL-60 Cells (PMID 17490525)
- Nimodipine inhibits the reaction [Permethrin results in increased calcium ion export], in Hep G2 Cells, Endoplasmic Reticulum (PMID 30205134)
- Nimodipine inhibits the reaction [Permethrin affects calcium ion homeostasis], in Hep G2 Cells, Endoplasmic Reticulum (PMID 30205134)
- Nimodipine inhibits the reaction [gomesin results in increased cell death], in Cell Line, Tumor (PMID 20433817)
- 3-((3-trifluoromethyl)phenyl)-5-((3-carboxyphenyl)methylene)-2-thioxo-4-thiazolidinone inhibits the reaction [[Nimodipine results in increased activity of CFTR protein] which results in increased chloride transmembrane transport], in Thyroid Gland, Cell Line (PMID 33872679)
- Colforsin promotes the reaction [[Nimodipine results in increased activity of CFTR protein] which results in increased chloride transmembrane transport], in Thyroid Gland, Cell Line (PMID 33872679)
- Nimodipine inhibits the reaction [(3,4,5-trimethoxy-N-(2-methoxyethyl)-N-(4-phenyl-2-thiazolyl)benzamide results in increased chloride transmembrane transport], in Thyroid Gland, Cell Line (PMID 33872679)
- Nimodipine inhibits the reaction [Adenosine Triphosphate results in increased chloride transmembrane transport], in Thyroid Gland, Cell Line (PMID 33872679)
- Nimodipine inhibits the reaction [Adenosine Triphosphate results in increased chloride transmembrane transport], in HT29 Cells (PMID 33872679)
- [Nimodipine results in increased activity of CFTR protein] which results in increased chloride transmembrane transport, in Thyroid Gland, Cell Line (PMID 33872679)
- Verapamil inhibits the reaction [Nimodipine inhibits the reaction [Adenosine Triphosphate results in increased chloride transmembrane transport]], in HT29 Cells (PMID 33872679)
- Nimodipine inhibits the reaction [Adenosine Triphosphate results in increased positive regulation of cytosolic calcium ion concentration], in HT29 Cells (PMID 33872679)
- Nimodipine inhibits the reaction [Carbachol results in increased positive regulation of cytosolic calcium ion concentration], in HT29 Cells (PMID 33872679)
- Nimodipine inhibits the reaction [Ionomycin results in increased positive regulation of cytosolic calcium ion concentration], in HT29 Cells (PMID 33872679)
- Nimodipine results in decreased regulation of blood pressure, in Blood Vessels (PMID 21057615, 2338687, 4010871)
- Nimodipine results in increased regulation of heart rate, in Heart (PMID 7962672)
- Nimodipine inhibits the reaction [gomesin results in increased response to oxidative stress], in Cell Line, Tumor (PMID 20433817)
